Category: receptor
Organism: Homo sapiens
Source: Guide2Pharma, functional category of intercellular communication

Members (249):
ACKR3, ACKR4, ACVR1, ACVR1B, ACVR1C, ACVR2A, ACVR2B, ACVRL1, ADCYAP1R1, AGTR1, AGTR2, AMHR2, APLNR, AVPR1A, AVPR1B, AVPR2, AXL, BDKRB1, BDKRB2, BMPR1A, BMPR1B, BMPR2, C3AR1, C5AR1, C5AR2, CALCR, CALCRL, CCKAR, CCKBR, CCR1, CCR10, CCR2, CCR3, CCR4, CCR5, CCR6, CCR7, CCR8, CCR9, CCRL2, CD27, CD36, CD40, CD47, CELA2A, CMKLR1, CMKLR2, CNTFR, CRHR1, CRHR2
CRLF2, CSF1R, CSF2RA, CSF2RB, CSF3R, CX3CR1, CXCR1, CXCR2, CXCR3, CXCR4, CXCR5, CXCR6, EDA2R, EDAR, EDNRA, EDNRB, EGFR, EPOR, ERBB3, ERBB4, FAS, FGFR4, FLT1, FLT3, FLT4, FPR2, FPR3, FSHR, FZD6, GALR1, GALR2, GALR3, GCGR, GFRAL, GHR, GHRHR, GHSR, GIPR, GLP1R, GLP2R, GNRHR, GPR37, GPR37L1, GPR75, GRPR, GUCY2C, GUCY2F, HCRTR1, HCRTR2, HRH4
HSPA5, IFNAR1, IFNAR2, IFNGR1, IFNGR2, IFNLR1, IGF1R, IL10RA, IL10RB, IL11RA, IL12RB1, IL12RB2, IL13RA1, IL15RA, IL17RA, IL17RB, IL17RC, IL17RE, IL18R1, IL18RAP, IL1R1, IL1RAP, IL1RL1, IL1RL2, IL20RA, IL20RB, IL21R, IL22RA1, IL23R, IL27RA, IL2RA, IL2RB, IL2RG, IL31RA, IL3RA, IL4R, IL5RA, IL6R, IL6ST, IL7R, IL9R, INSR, ITGA5, ITGA9, ITGAV, ITGB1, ITGB3, KDR, KISS1R, KIT
LGR4, LGR5, LGR6, LHCGR, LIFR, LTBR, MC1R, MC3R, MC4R, MC5R, MCHR1, MCHR2, MERTK, MET, MLNR, MPL, MRGPRX1, MRGPRX2, MST1R, MYLK, NGFR, NMBR, NMUR1, NMUR2, NOTCH1, NPBWR1, NPBWR2, NPFFR1, NPFFR2, NPR1, NPR2, NPR3, NPSR1, NPY1R, NPY2R, NPY4R, NPY5R, NTRK3, NTSR1, NTSR2, OPRD1, OPRK1, OPRM1, OSMR, OXTR, PDCD1, PLD2, PNPLA2, PRLHR, PRLR
PROKR1, PROKR2, PTH1R, PTH2R, QRFPR, RAMP1, RAMP2, RAMP3, RXFP1, RXFP2, RXFP3, RXFP4, SCTR, SELP, SIRPA, SSTR1, SSTR2, SSTR3, SSTR4, SSTR5, TACR1, TACR2, TACR3, TEK, TGFBR1, TGFBR2, TGFBR3, TNFRSF10A, TNFRSF10B, TNFRSF11A, TNFRSF12A, TNFRSF13B, TNFRSF13C, TNFRSF14, TNFRSF17, TNFRSF18, TNFRSF19, TNFRSF1A, TNFRSF1B, TNFRSF25, TNFRSF4, TNFRSF8, TNFRSF9, TSHR, TYRO3, UTS2R, VIPR1, VIPR2, XCR1